MNXR206578: reaction in the MetaNetX namespace

Reaction: L-dehydroascorbic acid + 10-hydroxy-E4-neuroprostane + H2O = 10-hydroperoxy-H4-neuroprostane + H(+) + L-ascorbate
Mass and charge balanced.
Compounds:
- L-dehydroascorbic acid (MNXM1108062; chebi:27956), C6H6O6, charge 0, SMILES O=C1O[C@H]([C@@H](O)CO)C(=O)C1=O
- 10-hydroxy-E4-neuroprostane (MNXM727333; biggM:CE6458), C22H31O5, charge -1, SMILES CCC=CC[C@H]1C(O)CC(=O)[C@H]1C=C[C@@H](O)C/C=C\C/C=C\CCC(=O)[O-]
- H2O (WATER; mnx:WATER), H2O, charge 0, SMILES [H]O[H]
- 10-hydroperoxy-H4-neuroprostane (MNXM1560447; vmhM:CE6447), C22H31O6, charge -1, SMILES CCC=CC[C@H]1C2CC(OO2)[C@H]1/C=C/[C@H](C/C=C\C/C=C/CCC(=O)[O-])OO
- H(+) (MNXM1; mnx:PROTON), H, charge 1, SMILES [H+]
- L-ascorbate (MNXM727871; chebi:38290), C6H7O6, charge -1, SMILES O=C1O[C@H]([C@@H](O)CO)C([O-])=C1O

The same reaction in each source database:
- VMH RE2870C: h + L-ascorbate + 10-hydroperoxy-H4-neuroprostane => Water + dehydroascorbide(1-) + 10-hydroxy-E4-neuroprostane
